Organism: Homo sapiens
Source: UbiBrowser, known E3 ligase substrates

Substrates (1):
- MARCHF6 (membrane associated ring-CH-type finger 6): PMID 31445887

E3 family: Other
E3 ubiquitin ligase: UBE2G1 (ubiquitin conjugating enzyme E2 G1)
